# serine / threonine:H+ symporter TdcC (Threonine/serine transporter tdcC, tdcC, UniProt B1XGT1)

Organism: Escherichia coli str. K-12 substr. DH10B

## Function
Involved in transporter activity. Involved in the import of threonine and serine into the cell, with the concomitant import of a proton (symport system).

## Reactions catalysed
L-Threonine + Adenosine triphosphate + Hydrogen Ion + tRNA(Thr) => Pyrophosphate + Adenosine monophosphate + L-Threonyl-tRNA(Thr)

## Transport
L-Serine: Periplasmic Space => Cytosol; Hydrogen Ion: Periplasmic Space => Cytosol (Active); transporter in Inner Membrane
L-Threonine: Periplasmic Space => Cytosol; Hydrogen Ion: Periplasmic Space => Cytosol (Active); transporter in Inner Membrane
L-Threonine: Extracellular Space => Periplasmic Space; Hydrogen Ion: Extracellular Space => Periplasmic Space; transporter in Outer Membrane